Relations of Homo sapiens EMC3 in Comparative Toxicogenomics Database, through Pathway Commons

EMC3 is affected by all-trans-retinoic acid [PMID 23724009]; benzo[a]pyrene [PMID 21632981, 30157460]; cobalt dichloride [PMID 19320972]; copper(II) sulfate [PMID 19549813]; cyclosporin A [PMID 25562108]; dicrotophos [PMID 28302478]; disodium selenite [PMID 18175754]; hydrogen peroxide [PMID 18951874]; ivermectin [PMID 32959892]; nickel atom [PMID 24768652, 25583101]; paracetamol [PMID 22230336]; theophylline [PMID 18951874]; urethane [PMID 28818685]; valproic acid [PMID 23179753, 29154799]; vorinostat [PMID 27188386].